delta-Guaiene (cpd21407) in ModelSEED biochemistry

formula C15H24, charge 0, mass 204.0; SMILES C=C(C)[C@@H]1CCC(C)=C2CC[C@H](C)[C@@H]2C1; InChIKey YHAJBLWYOIUHHM-GUTXKFCHSA-N

Synonyms: (+)-alpha-bulnesene; (3S,3aS,5R)-3,8-dimethyl-5-(prop-1-en-2-yl)-1,2,3,3a,4,5,6,7-octahydroazulene; alpha-Bulnesene; alpha-bulnesene

KEGG C20174; MetaCyc CPD-12888; ChEBI 63447

Formed in:
- Farnesyldiphosphate => PPi + delta-Guaiene (rxn16731, EC 4.2.3.93)
- (+)-Germacrene A <=> delta-Guaiene (rxn22224)